A KEGG ortholog group

Functional classification:
* KEGG Orthology (KO) > Not Included in Pathway or Brite > Poorly characterized > Function unknown

This ortholog is uncharacterized protein.
KEGG ortholog K09967

Genes in model organisms:
* Bacillus subtilis subsp. subtilis 168: ycgI

Cross-references:
* COG: COG3665
